glycine-gated cation channel activity involving GRIN1 and GRIN3A (Human)
Organism: Homo sapiens
Type: Gene Ontology causal activity model

Activities:
1. glycine-gated cation channel activity, enabled by GRIN1 [GO_REF:0000024]
   occurs in: postsynaptic membrane (part of neuron) [GO_REF:0000024]
   part of: monoatomic cation transmembrane transport (part of regulation of synaptic plasticity) [GO_REF:0000024]
   small-molecule activator (+): glycine
   directly positively regulates (+) step 3 (neurotransmitter receptor complex transmitter-gated monoatomic ion channel activity) [PMID 38598639]
2. glycine-gated cation channel activity, enabled by GRIN3A [GO_REF:0000024]
   occurs in: postsynaptic membrane (part of neuron) [GO_REF:0000024]
   part of: monoatomic cation transmembrane transport (part of regulation of synaptic plasticity) [GO_REF:0000024]
   small-molecule activator (+): glycine
   directly positively regulates (+) step 3 (neurotransmitter receptor complex transmitter-gated monoatomic ion channel activity) [PMID 38598639]
3. transmitter-gated monoatomic ion channel activity, enabled by neurotransmitter receptor complex (made of GRIN1, GRIN3A) [GO_REF:0000024]
   sodium(1+) + calcium(2+) => sodium(1+) + calcium(2+) [GO_REF:0000024]
   occurs in: postsynaptic membrane (part of neuron) [GO_REF:0000024]
   part of: monoatomic cation transmembrane transport (part of regulation of synaptic plasticity) [GO_REF:0000024]

Gene products: GRIN1, GRIN3A